MNXR168771: reaction in the MetaNetX namespace

Reaction: 3 malonyl-CoA + 3-methylundecanoyl-CoA + 3 H(+) = 3 CO2 + 4-hydroxy-6-(4-methyl-2-oxododecyl)pyran-2-one + 4 CoA
Mass and charge balanced.
Compounds:
- malonyl-CoA (MNXM1106093; chebi:57384), C24H33N7O19P3S, charge -5, SMILES CC(C)(COP(=O)([O-])OP(=O)([O-])OC[C@H]1O[C@@H](N2C=NC3=C2N=CN=C3N)[C@H](O)[C@@H]1OP(=O)([O-])[O-])[C@@H](O)C(=O)NCCC(=O)NCCSC(=O)CC(=O)[O-]
- 3-methylundecanoyl-CoA (MNXM145741; chebi:84183), C33H54N7O17P3S, charge -4, SMILES CCCCCCCCC(C)CC(=O)SCCNC(=O)CCNC(=O)[C@H](O)C(C)(C)COP(=O)([O-])OP(=O)([O-])OC[C@H]1O[C@@H](N2C=NC3=C2N=CN=C3N)[C@H](O)[C@@H]1OP(=O)([O-])[O-]
- H(+) (MNXM1; mnx:PROTON), H, charge 1, SMILES [H+]
- CO2 (MNXM13; chebi:16526), CO2, charge 0, SMILES O=C=O
- 4-hydroxy-6-(4-methyl-2-oxododecyl)pyran-2-one (MNXM146965; chebi:85497), C18H28O4, charge 0, SMILES CCCCCCCCC(C)CC(=O)CC1=CC(O)=CC(=O)O1
- CoA (MNXM727276; chebi:57287), C21H32N7O16P3S, charge -4, SMILES CC(C)(COP(=O)([O-])OP(=O)([O-])OC[C@H]1O[C@@H](N2C=NC3=C2N=CN=C3N)[C@H](O)[C@@H]1OP(=O)([O-])[O-])[C@@H](O)C(=O)NCCC(=O)NCCS

The same reaction in each source database:
- Rhea 45936: 3-methylundecanoyl-CoA + 3 malonyl-CoA + 3 H(+) = 4-hydroxy-6-(4-methyl-2-oxododecyl)pyran-2-one + 3 CO2 + 4 CoA
